MNXR196921: isozeaxanthin desaturase

Reaction: Isozeaxanthin + Acceptor = 3,4-didehydroisozeaxanthin + a reduced two electron carrier
Not balanced or not checked.
Compounds:
- Isozeaxanthin (MNXM11929; chebi:176095), C40H56O2, charge 0, SMILES CC1=C(/C=C/C(C)=C/C=C/C(C)=C/C=C/C=C(C)/C=C/C=C(C)/C=C/C2=C(C)C(O)CCC2(C)C)C(C)(C)CCC1O
- Acceptor (MNXM8975; keggC:C00028)
- 3,4-didehydroisozeaxanthin (MNXM1368196; metacycM:CPD-17651), C40H54O2, charge 0, SMILES CC1=C(/C=C/C(C)=C/C=C/C(C)=C/C=C/C=C(C)/C=C/C=C(C)/C=C/C2=C(C)C(O)CCC2(C)C)C(C)(C)CC=C1O
- a reduced two electron carrier (MNXM36; metacycM:Donor-H2), H4*, charge 0, SMILES [H][*]([H])([H])[H]
EC numbers: 1.3.99

The same reaction in each source database:
- MetaCyc RXN-16411 (isozeaxanthin desaturase): isozeaxanthin + an oxidized electron carrier => 3,4-didehydroisozeaxanthin + a reduced two electron carrier
